# AP-4 complex subunit mu-1
KEGG ortholog K12402
Symbol: AP4M1

Pathways
Lysosome (map04142)

Diseases
Hereditary spastic paraplegia (H00266)

Functional classification
KEGG Orthology (KO) > Brite Hierarchies > Protein families: genetic information processing > Membrane trafficking
Membrane trafficking > Endosome - Golgi transport > Others > AP-4 complex

Genes in model organisms
Homo sapiens (human): AP4M1
Mus musculus (house mouse): Ap4m1
Arabidopsis thaliana (thale cress): AT4G24550
Rattus norvegicus (rat): Ap4m1
Danio rerio (zebrafish): ap4m1
Oryza sativa japonica (Japanese rice): 4343931

Cross-references
TC: 9.B.278.1.5

References
Aguilar RC et al. Signal-binding specificity of the mu4 subunit of the adaptor protein complex AP-4. J Biol Chem 276:13145-52 (2001) doi:10.1074/jbc.M010591200
